MNXR153043: Aspartyl-tRNA synthetase (Asn)

Reaction: diphosphate (MNXM11) + AMP (MNXM728294) + L-Aspartyl-tRNA(Asn) (MNXM730172) = L-aspartate (MNXM1364497) + ATP (MNXM3) + tRNAAsn (MNXM90665)
Not balanced or not checked.
Compounds:
- diphosphate (MNXM11; chebi:33019), HO7P2, charge -3, SMILES [H]OP(=O)([O-])OP(=O)([O-])[O-]
- AMP (MNXM728294; chebi:456215), C10H12N5O7P, charge -2, SMILES NC1=NC=NC2=C1N=CN2[C@@H]1O[C@H](COP(=O)([O-])[O-])[C@@H](O)[C@H]1O
- L-Aspartyl-tRNA(Asn) (MNXM730172; biggM:asptrna_asn)
- L-aspartate (MNXM1364497; chebi:29991), C4H6NO4, charge -1, SMILES [NH3+][C@@H](CC(=O)[O-])C(=O)[O-]
- ATP (MNXM3; chebi:30616), C10H12N5O13P3, charge -4, SMILES NC1=NC=NC2=C1N=CN2[C@@H]1O[C@H](COP(=O)([O-])OP(=O)([O-])OP(=O)([O-])[O-])[C@@H](O)[C@H]1O
- tRNAAsn (MNXM90665; metacycM:ASN-tRNAs), C28H34N11O21P3*, charge -3, SMILES [*]OP(=O)([O-])OC[C@H]1O[C@@H](N2C=CC(N)=NC2=O)[C@H](O)[C@@H]1OP(=O)([O-])OC[C@H]1O[C@@H](N2C=CC(N)=NC2=O)[C@H](O)[C@@H]1OP(=O)([O-])OC[C@H]1O[C@@H](N2C=NC3=C(N)N=CN=C32)[C@H](O)[C@@H]1O
EC numbers: 6.1.1; 6.1.1.12 (aspartate--tRNA ligase); 6.1.1.23 (aspartate--tRNA(Asn) ligase)

The same reaction in each source database:
- BiGG ASPTRS_Asn (Aspartyl-tRNA synthetase (Asn)): AMP C10H12N5O7P + Diphosphate + L-Aspartyl-tRNA(Asn) = L-Aspartate + ATP C10H12N5O13P3 + TRNA Asn  C10H17O10PR2
